OptFlux repository model iLB1027: Pyrimidine metabolism
Organism: an organism that the file does not name
8 reactions and 2 genes.
The model file names no subsystems; reactions are grouped by the subsystem or pathway that their identifiers have in BiGG, VMH, KEGG or MetaCyc, so a group may be only a fragment of its pathway.

1. dATP:uridine 5"-phosphotransferase, EC 2.7.1.48
   Uridine + dATP → H+ + dADP + UMP  (cytoplasm)
   Genes: G_305534

2. UTP:uridine 5"-phosphotransferase, EC 2.7.1.48
   Uridine + UTP → H+ + UDP + UMP  (cytoplasm)
   Genes: G_305534

3. ITP:cytidine 5"-phosphotransferase, EC 2.7.1.48
   ITP + Cytidine → CMP + H+ + IDP  (cytoplasm)
   Genes: G_305534

4. UTP:cytidine 5"-phosphotransferase, EC 2.7.1.48
   UTP + Cytidine → CMP + H+ + UDP  (cytoplasm)
   Genes: G_305534

5. dCTP:cytidine 5"-phosphotransferase, EC 2.7.1.48
   dCTP + Cytidine → CMP + H+ + dCDP  (cytoplasm)
   Genes: G_305534

6. dATP:cytidine 5"-phosphotransferase, EC 2.7.1.48
   dATP + Cytidine → CMP + H+ + dADP  (cytoplasm)
   Genes: G_305534

7. dUTP:uridine 5"-phosphotransferase, EC 2.7.1.48
   Uridine + dUTP → H+ + dUDP + UMP  (cytoplasm)
   Genes: G_305534

8. Dihydroorotase, EC 3.5.2.3
   (S)-Dihydroorotate + H2O ⇌ N-Carbamoyl-L-aspartate + H+  (cytoplasm)
   Genes: G_307947